Relations of Homo sapiens RPS16P1 in Comparative Toxicogenomics Database, through Pathway Commons

RPS16P1 is affected by chloropicrin [PMID 26352163].